# Ectodermal dysplasia, hypohidrotic, with immune deficiency
Organism: Homo sapiens
Source: DisGeNet, disease

Members (2):
1. IKBKG, NFKBIA